KDM3A (lysine demethylase 3A)
Homo sapiens, CollecTRI2

Regulator class: transcription cofactor
Content: signed links from curated resources and from text mining of abstracts (ExTRI2); counts in brackets are statements of an increase or a decrease

Activated targets (82):
- BNIP3 (BCL2 interacting protein 3): ExTRI2 (5 up, 1 down); PMID 33662431, 27472901
- NANOG (Nanog homeobox): ExTRI2; PMID 27694900
- FOXQ1 (forkhead box Q1): ExTRI2; PMID 22581778, 33174020
- PCNA (proliferating cell nuclear antigen): ExTRI2; PMID 29802196
- HIC1 (HIC ZBTB transcriptional repressor 1): ExTRI2; PMID 32457453
- CTNNB1 (catenin beta 1): ExTRI2 (3 up, 0 down); PMID 29802196, 35020958, 33893275
- CCN2 (cellular communication network factor 2): ExTRI2 (2 up, 0 down); PMID 35568721
- ADM (adrenomedullin): ExTRI2; PMID 19858293, 23583388
- ETS1 (ETS proto-oncogene 1, transcription factor): ExTRI2 (5 up, 0 down); PMID 33239895, 35338235, 38131611
- SNAI1 (snail family transcriptional repressor 1): ExTRI2 (6 up, 0 down); PMID 32019811, 35656695, 35656693, 35115392
- CSF1 (colony stimulating factor 1): ExTRI2 (4 up, 0 down); PMID 30317027, 30336142
- PGK1 (phosphoglycerate kinase 1): ExTRI2 (2 up, 0 down); PMID 28263974
- CREB3L4 (cAMP responsive element binding protein 3 like 4): ExTRI2; PMID 28416760
- COL1A1 (collagen type I alpha 1 chain): ExTRI2; PMID 32092824
- HIF1A (hypoxia inducible factor 1 subunit alpha): ExTRI2 (4 up, 1 down); PMID 28416760, 28263974, 33486545
- YAP1 (Yes1 associated transcriptional regulator): ExTRI2 (6 up, 0 down); PMID 27488962, 30649550, 33888871, 36173030, 36700466, 32092824
- PRM2 (protamine 2): ExTRI2; PMID 19910458
- MMP1 (matrix metallopeptidase 1): ExTRI2; PMID 33174020
- TCL1A (TCL1 family AKT coactivator A): ExTRI2; PMID 17938240
- ANGPT2 (angiopoietin 2): ExTRI2; PMID 23492365
- SLC2A3 (solute carrier family 2 member 3): ExTRI2 (4 up, 0 down); PMID 22645302, 24800494
- FOXP3 (forkhead box P3): ExTRI2 (3 up, 0 down); PMID 28521455
- MYC (MYC proto-oncogene, bHLH transcription factor): ExTRI2 (10 up, 0 down); PMID 27835890, 29802196, 26279298, 32605929, 28416760, 35020958, 31321444, 32522824
- CAT (catalase): ExTRI2; PMID 32461996
- VEGFA (vascular endothelial growth factor A): ExTRI2; PMID 37890327
- CD274 (CD274 molecule): ExTRI2; PMID 33893275
- EZH1 (enhancer of zeste 1 polycomb repressive complex 2 subunit): ExTRI2; PMID 35568721
- RUNX3 (RUNX family transcription factor 3): ExTRI2 (3 up, 0 down); PMID 32762126
- HK2 (hexokinase 2): ExTRI2; PMID 28263974
- ALOX15 (arachidonate 15-lipoxygenase): ExTRI2; PMID 18799463
- S100A8 (S100 calcium binding protein A8): ExTRI2; PMID 32733885
- PERP (p53 apoptosis effector related to PMP22): ExTRI2 (2 up, 0 down); PMID 30056131
- KLF2 (KLF transcription factor 2): ExTRI2; PMID 33410908, 26728187
- AOC3 (amine oxidase copper containing 3): ExTRI2; PMID 33727640
- EZH2 (enhancer of zeste 2 polycomb repressive complex 2 subunit): ExTRI2; PMID 26945572
- CCR5 (C-C motif chemokine receptor 5): ExTRI2 (2 up, 0 down); PMID 31863658
- IRF4 (interferon regulatory factor 4): ExTRI2; PMID 31513837, 26728187
- ADRB1 (adrenoceptor beta 1): ExTRI2; PMID 25948511
- TNP1 (transition protein 1): ExTRI2 (3 up, 0 down); PMID 17943087, 19910458, 27525322, 19875498
- MALAT1 (metastasis associated lung adenocarcinoma transcript 1): ExTRI2 (4 up, 0 down); PMID 24742640, 29444873, 26617828
- UCP1 (uncoupling protein 1): ExTRI2 (2 up, 0 down); PMID 19194461, 36175407, 25948511
- KRT19 (keratin 19): ExTRI2; PMID 28416760
- NDRG1 (N-myc downstream regulated 1): ExTRI2; PMID 28416760
- ACTA2 (actin alpha 2, smooth muscle): ExTRI2; PMID 32092824
- MMP12 (matrix metallopeptidase 12): ExTRI2; PMID 27807143
- WWTR1 (WW domain containing transcription regulator 1): ExTRI2; PMID 27488962
- CCND1 (cyclin D1): ExTRI2 (6 up, 0 down); PMID 29156681, 29802196, 32605929, 22020899
- FGF2 (fibroblast growth factor 2): ExTRI2; PMID 23492365
- MCAM (melanoma cell adhesion molecule): ExTRI2; PMID 33727640
- TIMP1 (TIMP metallopeptidase inhibitor 1): ExTRI2; PMID 30531796
- KIF14 (kinesin family member 14): ExTRI2; PMID 33239895
- KLK3 (kallikrein related peptidase 3): ExTRI2; PMID 23884959, 28416760
- TGFB2 (transforming growth factor beta 2): ExTRI2; PMID 32092824
- SOX2 (SRY-box transcription factor 2): ExTRI2 (2 up, 0 down); PMID 27694900
- FN1 (fibronectin 1): ExTRI2; PMID 32092824
- NFATC2 (nuclear factor of activated T cells 2): ExTRI2; PMID 21452283
- NCAPG2 (non-SMC condensin II complex subunit G2): ExTRI2; PMID 31704649
- KLF7 (KLF transcription factor 7): ExTRI2; PMID 36890812
- BNIP3L (BCL2 interacting protein 3 like): ExTRI2 (2 up, 0 down); PMID 27472901
- SRY (sex determining region Y): ExTRI2 (3 up, 1 down); PMID 24009392, 31530896, 28949961
- ADAM19 (ADAM metallopeptidase domain 19): ExTRI2; PMID 36890812
- MAF (MAF bZIP transcription factor): ExTRI2; PMID 28416760
- SLC2A1 (solute carrier family 2 member 1): ExTRI2; PMID 28263974
- BCL2 (BCL2 apoptosis regulator): ExTRI2; PMID 27694900
- BHLHE40 (basic helix-loop-helix family member e40): ExTRI2; PMID 36890812
- SLC16A3 (solute carrier family 16 member 3): ExTRI2; PMID 28263974
- USP2 (ubiquitin specific peptidase 2): ExTRI2; PMID 38131611
- SOX9 (SRY-box transcription factor 9): ExTRI2; PMID 34826399, 37386801
- ESR1 (estrogen receptor 1): ExTRI2; PMID 25488809, 31390833, 35020958
- HGF (hepatocyte growth factor): ExTRI2; PMID 23492365
- TAGLN (transgelin): ExTRI2; PMID 17991879
- ZFP57 (ZFP57 zinc finger protein): ExTRI2; PMID 17938240
- NCAPD2 (non-SMC condensin I complex subunit D2): ExTRI2; PMID 31704649
- DCLK1 (doublecortin like kinase 1): ExTRI2 (4 up, 2 down); PMID 33350586, 31442435, 36094735
- LDHA (lactate dehydrogenase A): ExTRI2; PMID 28263974
- ITGB7 (integrin subunit beta 7): ExTRI2; PMID 26728187
- MUC1 (mucin 1, cell surface associated): ExTRI2; PMID 30824191
- HES1 (hes family bHLH transcription factor 1): ExTRI2; PMID 35172598
- TNP2 (transition protein 2): ExTRI2; PMID 19910458
- PFKFB4 (6-phosphofructo-2-kinase/fructose-2,6-biphosphatase 4): ExTRI2 (3 up, 0 down); PMID 35590288
- TFEB (transcription factor EB): ExTRI2; PMID 37305393
- PRM1 (protamine 1): ExTRI2 (3 up, 0 down); PMID 17943087, 27525322, 19910458, 19875498

Repressed targets (36):
- ACSL3 (acyl-CoA synthetase long chain family member 3): ExTRI2; PMID 28416760
- AHCY (adenosylhomocysteinase): ExTRI2; PMID 21051540
- BBC3 (BCL2 binding component 3): ExTRI2; PMID 32569864
- CASP1 (caspase 1): ExTRI2; PMID 36092165
- CDH1 (cadherin 1): ExTRI2 (1 up, 1 down); PMID 33123246
- CDKN1A (cyclin dependent kinase inhibitor 1A): ExTRI2; PMID 27694900
- CDX2 (caudal type homeobox 2): ExTRI2; PMID 31295506
- DDB2 (damage specific DNA binding protein 2): ExTRI2; PMID 35579678
- E2F1 (E2F transcription factor 1): ExTRI2; PMID 28416760
- EPO (erythropoietin): ExTRI2 (3 up, 1 down); PMID 30716474
- HOXA1 (homeobox A1): ExTRI2 (2 up, 1 down); PMID 22020899, 25148682, 33520978, 25347744
- HSP90AA1 (heat shock protein 90 alpha family class A member 1): ExTRI2; PMID 28416760
- IGF1 (insulin like growth factor 1): ExTRI2; PMID 28416760
- IL18 (interleukin 18): ExTRI2; PMID 36092165
- IL1B (interleukin 1 beta): ExTRI2; PMID 36092165
- INPP4B (inositol polyphosphate-4-phosphatase type II B): ExTRI2; PMID 28416760
- MAP2K1 (mitogen-activated protein kinase kinase 1): ExTRI2; PMID 28416760
- MAPK1 (mitogen-activated protein kinase 1): ExTRI2 (1 up, 1 down); PMID 33410908, 28416760
- MIRLET7C (microRNA let-7c): ExTRI2; PMID 26945572
- MMP9 (matrix metallopeptidase 9): ExTRI2 (1 up, 1 down); PMID 29802196
- MYH7 (myosin heavy chain 7): ExTRI2; PMID 32461996
- NKX3-1 (NK3 homeobox 1): ExTRI2; PMID 28416760
- NLRP3 (NLR family pyrin domain containing 3): ExTRI2; PMID 36092165
- NPPA (natriuretic peptide A): ExTRI2; PMID 32461996
- NPPB (natriuretic peptide B): ExTRI2; PMID 32461996
- NR4A1 (nuclear receptor subfamily 4 group A member 1): ExTRI2; PMID 35186975
- PGP (phosphoglycolate phosphatase): ExTRI2; PMID 33893275
- PMAIP1 (phorbol-12-myristate-13-acetate-induced protein 1): ExTRI2; PMID 32569864
- POLR2A (RNA polymerase II subunit A): ExTRI2; PMID 21051540
- POU5F1 (POU class 5 homeobox 1): ExTRI2 (1 up, 1 down); PMID 18535151
- PTK2B (protein tyrosine kinase 2 beta): ExTRI2; PMID 28416760
- PYCARD (PYD and CARD domain containing): ExTRI2; PMID 36092165
- SLC31A1 (solute carrier family 31 member 1): ExTRI2 (1 up, 1 down); PMID 34521054
- SNAI2 (snail family transcriptional repressor 2): ExTRI2 (2 up, 1 down); PMID 33123246
- SPRY2 (sprouty RTK signaling antagonist 2): ExTRI2; PMID 20881000
- TGIF1 (TGFB induced factor homeobox 1): ExTRI2 (0 up, 2 down); PMID 33414721, 32092824

Targets with no sign in the literature, given a positive sign by the database's default rules (27):
- AR (androgen receptor): ExTRI2; PMID 28416760, 35020958, 32522824
- PPARA (peroxisome proliferator activated receptor alpha): ExTRI2; PMID 19194461
- NOTCH4 (notch receptor 4): ExTRI2; PMID 25071150
- MMP7 (matrix metallopeptidase 7): ExTRI2; PMID 28692045
- IGFBP4 (insulin like growth factor binding protein 4): ExTRI2; PMID 25071150
- EGFR (epidermal growth factor receptor): ExTRI2; PMID 33158848
- PDLIM4 (PDZ and LIM domain 4): ExTRI2; PMID 22581778
- ROCK2 (Rho associated coiled-coil containing protein kinase 2): ExTRI2; PMID 28135625
- AGTR1 (angiotensin II receptor type 1): ExTRI2; PMID 28135625
- BCKDHA (branched chain keto acid dehydrogenase E1 subunit alpha): ExTRI2; PMID 34876693
- ROBO4 (roundabout guidance receptor 4): ExTRI2; PMID 25071150
- CDK6 (cyclin dependent kinase 6): ExTRI2; PMID 34171978
- MPG (N-methylpurine DNA glycosylase): ExTRI2; PMID 32608101
- PDGFRB (platelet derived growth factor receptor beta): ExTRI2; PMID 28692045
- RELA (RELA proto-oncogene, NF-kB subunit): ExTRI2; PMID 35571189, 37408652
- ZBTB32 (zinc finger and BTB domain containing 32): ExTRI2; PMID 26481684
- CCNA2 (cyclin A2): ExTRI2; PMID 34171978
- XRCC1 (X-ray repair cross complementing 1): ExTRI2; PMID 32608101
- TFPI (tissue factor pathway inhibitor): ExTRI2; PMID 25071150
- IFNG (interferon gamma): ExTRI2; PMID 26481684
- GDF15 (growth differentiation factor 15): ExTRI2; PMID 19858293
- AGT (angiotensinogen): ExTRI2; PMID 28135625
- PPARG (peroxisome proliferator activated receptor gamma): ExTRI2; PMID 25609425
- IL2 (interleukin 2): ExTRI2; PMID 26481684
- DAB2 (DAB adaptor protein 2): ExTRI2; PMID 22581778
- SAT1 (spermidine/spermine N1-acetyltransferase 1): ExTRI2; PMID 34321328
- CD44 (CD44 molecule (IN blood group)): ExTRI2; PMID 28692045
